two linked disacharide pentapeptide and tripeptide murein units (uncrosslinked, middle of chain) (cpd15509) in ModelSEED biochemistry

formula C74H116N14O41, charge -4, mass 1838.0; SMILES CC(=O)N[C@@H]1[C@@H](O[C@H](C)C(=O)N[C@@H](C)C(=O)N[C@H](CCC(=O)N[C@@H](CCC[C@@H]([NH3+])C(=O)[O-])C(=O)N[C@H](C)C(=O)N[C@H](C)C(=O)[O-])C(=O)[O-])[C@H](O[C@@H]2O[C@H](CO)[C@@H](OC3O[C@H](CO)[C@@H](O[C@@H]4O[C@H](CO)[C@@H](O)[C@H](O)[C@H]4NC(C)=O)[C@H](O[C@H](C)C(=O)N[C@@H](C)C(=O)N[C@H](CCC(=O)N[C@@H](CCC[C@@H]([NH3+])C(=O)[O-])C(=O)[O-])C(=O)[O-])[C@H]3NC(C)=O)[C@H](O)[C@H]2NC(C)=O)[C@@H](CO)O[C@@H]1O; InChIKey QVYBGCQDIDCESG-HLCLQDGSSA-J

Synonyms: a peptidoglycan dimer with pentapeptide and tripeptide stems (meso-diaminopimelate containing); peptidoglycan dimer with pentapeptide and tripeptide stems (meso-diaminopimelate containing); two linked disaccharide pentapeptide and tripeptide murein units (uncrosslinked, middle of chain)

MetaCyc CPD0-2287; BiGG murein5p3p

Formed in:
- H2O + two linked disacharide pentapeptide murein units (uncrosslinked, middle of chain) <=> Ala-Ala + two linked disacharide pentapeptide and tripeptide murein units (uncrosslinked, middle of chain) (rxn08928, EC 3.4.17.13)
- 2 H2O + two disacharide linked murein units, pentapeptide corsslinked tripeptide (A2pm->A2pm) (middle of chain) <=> two linked disacharide pentapeptide and tripeptide murein units (uncrosslinked, middle of chain) (rxn08932)
Consumed in:
- H2O + two linked disacharide pentapeptide and tripeptide murein units (uncrosslinked, middle of chain) <=> D-Alanine + two linked disacharide tetrapeptide and tripeptide murein units (uncrosslinked, middle of chain) (rxn08894, EC 3.4.16.4)